Organism: Clavibacter michiganensis subsp. michiganensis (strain NCPPB 382)

Sub-pathway: L-valine from pyruvate
Step 2 of 4: Ketol-acid reductoisomerase (NADP(+)), gene ilvC (CMM_1096), UniProt A5CPY6, EC 1.1.1.86
  (2R)-2,3-dihydroxy-3-methylbutanoate + NADP(+) = (2S)-2-acetolactate + NADPH + H(+) [RHEA:22068]
  (2R,3R)-2,3-dihydroxy-3-methylpentanoate + NADP(+) = (S)-2-ethyl-2-hydroxy-3-oxobutanoate + NADPH + H(+) [RHEA:13493]
  Cofactors: Mg(2+)
  Function: Involved in the biosynthesis of branched-chain amino acids (BCAA). Catalyzes an alkyl-migration followed by a ketol-acid reduction of (S)-2-acetolactate (S2AL) to yield (R)-2,3-dihydroxy-isovalerate. In the isomerase reaction, S2AL is rearranged via a Mg-dependent methyl migration to produce 3-hydroxy-3-methyl-2-ketobutyrate (HMKB). In the reductase reaction, this 2-ketoacid undergoes a metal-dependent reduction by NADPH to yield (R)-2,3-dihydroxy-isovalerate.
  Evidence for the pathway: by sequence model
Step 3 of 4: Dihydroxy-acid dehydratase, gene ilvD (CMM_1093), UniProt A5CPY3, EC 4.2.1.9
  (2R)-2,3-dihydroxy-3-methylbutanoate => 3-methyl-2-oxobutanoate + H2O [RHEA:24809]
  (2R,3R)-2,3-dihydroxy-3-methylpentanoate => (S)-3-methyl-2-oxopentanoate + H2O [RHEA:27694]
  Cofactors: [2Fe-2S] cluster, Mg(2+)
  Function: Functions in the biosynthesis of branched-chain amino acids. Catalyzes the dehydration of (2R,3R)-2,3-dihydroxy-3-methylpentanoate (2,3-dihydroxy-3-methylvalerate) into 2-oxo-3-methylpentanoate (2-oxo-3-methylvalerate) and of (2R)-2,3-dihydroxy-3-methylbutanoate (2,3-dihydroxyisovalerate) into 2-oxo-3-methylbutanoate (2-oxoisovalerate), the penultimate precursor to L-isoleucine and L-valine, respectively.
  Evidence for the pathway: by sequence model

Pathway: L-valine biosynthesis (amino-acid biosynthesis) in Clavibacter michiganensis subsp. michiganensis (strain NCPPB 382).
